Ubiquitin E3 ligase (CHEK1, CUL4A)

Organism: Homo sapiens

Subunits:
Serine/threonine-protein kinase Chk1 (CHEK1, UniProt O14757), EC 2.7.11.1. Required for checkpoint mediated cell cycle arrest in response to DNA damage or the presence of unreplicated DNA. May also negatively regulate cell cycle progression during unperturbed cell cycles. Recognizes the substrate consensus sequence [R-X-X- S/T]. Binds to and phosphorylates CDC25A, CDC25B and CDC25C. Phosphorylation of CDC25A at 'Ser-178' and 'Thr-507' and phosphorylation of CDC25C at 'Ser-216' creates binding sites for 14-3-3 proteins which inhibit CDC25A and CDC25C. Phosphorylation of CDC25A at 'Ser-76', 'Ser-124', 'Ser-178', 'Ser-279' and 'Ser- 293' promotes proteolysis of CDC25A. Inhibition of CDC25 activity leads to increased inhibitory tyrosine phosphorylation of CDK- cyclin complexes and blocks cell cycle progression. Binds to and phosphorylates RAD51 at 'Thr-309', which may enhance the association of RAD51 with chromatin and promote DNA repair by homologous recombination. Binds to and phosphorylates TLK1 at 'Ser-743', which prevents the TLK1-dependent phosphorylation of the chromatin assembly factor ASF1A. This may affect chromatin assembly during S phase or DNA repair. May also phosphorylate multiple sites within the C-terminus of TP53, which promotes activation of TP53 by acetylation and enhances suppression of cellular proliferation
Cullin-4A (CUL4A, UniProt Q13619). Core component of multiple cullin-RING-based E3 ubiquitin-protein ligase complexes which mediate the ubiquitination of target proteins. As a scaffold protein may contribute to catalysis through positioning of the substrate and the ubiquitin-conjugating enzyme. The E3 ubiquitin-protein ligase activity of the complex is dependent on the neddylation of the cullin subunit and is inhibited by the association of the deneddylated cullin subunit with TIP120A/CAND1. The functional specificity of the E3 ubiquitin-protein ligase complex depends on the variable substrate recognition component. DCX(DET1-COP1) directs ubiquitination of JUN. DCX(DDB2) directs ubiquitination of XPC. DCX(DDB2) ubiquitinates histones H3-H4 and is required for efficient histone deposition during replication-coupled (H3.1) and replication-independent (H3.3) nucleosome assembly, probably by facilitating the transfer of H3 from ASF1A/ASF1B to other chaperones involved in histone deposition. DCX(DTL) plays a role in PCNA-dependent polyubiquitination of CDT1 and MDM2-dependent ubiquitination of TP53 in response to radiation-induced DNA damage and during DNA replication. In association with DDB1 and SKP2 probably is involved in ubiquitination of CDKN1B/p27kip. Is involved in ubiquitination of HOXA9. DCX(DTL) directs autoubiquitination of DTL.